MNXR122289: sn-2 acyl-lipid omega-3 desaturase (ferredoxin)

Reaction: 1-16:0-2-18:2-digalactosyldiacylglycerol (MNXM13868) + 2 a reduced ferredoxin [iron-sulfur] cluster (MNXM169) + 2 H(+) (MNXM1) + O2 (MNXM735438) = 1-16:0-2-18:3-digalactosyldiacylglycerol (MNXM13869) + 2 an oxidized ferredoxin [iron-sulfur] cluster (MNXM178) + 2 H2O (WATER)
Mass and charge balanced.
EC numbers: 1.14.19.35 (sn-2 acyl-lipid omega-3 desaturase (ferredoxin))

The same reaction in each source database:
- MetaCyc RXN-8365: 1-16:0-2-18:2-digalactosyldiacylglycerol + dioxygen + 2 a reduced ferredoxin [iron-sulfur] cluster + 2 H+ => 1-16:0-2-18:3-digalactosyldiacylglycerol + 2 H2O + 2 an oxidized ferredoxin [iron-sulfur] cluster
